Ligand: L755507
Type: synthetic organic

Targets:
- β1-adrenoceptor [ADRB1] (agonist, partial agonist; pKi 6.2; human; PMID 20590599)
- β1-adrenoceptor [ADRB1] (agonist, partial agonist; pEC50 7.6; human; PMID 20590599)
- β2-adrenoceptor [ADRB2] (agonist, partial agonist; pKi 6.8; human; PMID 20590599)
- β2-adrenoceptor [ADRB2] (agonist, partial agonist; pEC50 7.1; human; PMID 20590599)
- β3-adrenoceptor [ADRB3] (agonist; pKi 8.6; human; PMID 21152092, 20590599)
- β3-adrenoceptor [ADRB3] (agonist, selective; pEC50 10.1; human; PMID 20590599)